RHEA:14533: creatininase

Enzyme classification: EC 3.5.2.10, creatininase
Equation: creatinine + H2O = creatine
Left side:
- creatinine: CHEBI:16737; formula C4H7N3O, charge 0; SMILES CN1CC(=O)NC1=N
- H2O [water]: CHEBI:15377; formula H2O, charge 0; SMILES O
Right side:
- creatine [creatine zwitterion]: CHEBI:57947; formula C4H9N3O2, charge 0; SMILES CN(CC(=O)[O-])C(N)=[NH2+]
Reaction SMILES (left to right): CN1CC(=O)NC1=N.[H]O[H]>>CN(CC(=O)[O-])C(N)=[NH2+]
Status: approved, chemically balanced.
Gene Ontology function: GO:0047789 creatininase activity
Cross-references: MetaCyc CREATININASE-RXN; KEGG R01884

Enzymes curated in Swiss-Prot (1 proteins, 1 organisms):
- Pseudomonas putida (Arthrobacter siderocapsulatus): crnA, Creatinine amidohydrolase (P83772; experimental; PMID:20043918, PMID:500580)

Literature: PMID:1444379, PMID:1368564
